Malonyl-CoA biosynthesis in Clostridium beijerinckii (strain ATCC 51743 / NCIMB 8052) (Clostridium acetobutylicum)

Class: Lipid metabolism

Sub-pathway: malonyl-CoA from acetyl-CoA
Step 1 of 1: Acetyl-coenzyme A carboxylase carboxyl transferase subunit alpha, gene accA (Cbei_1077), UniProt A6LSD1, EC 2.1.3.15
  N(6)-carboxybiotinyl-L-lysyl-[protein] + acetyl-CoA = N(6)-biotinyl-L-lysyl-[protein] + malonyl-CoA [RHEA:54728]
  Location: Cytoplasm
  Evidence for the pathway: by sequence model
Step 1 of 1: Acetyl-coenzyme A carboxylase carboxyl transferase subunit beta, gene accD (Cbei_1076), UniProt A6LSD0, EC 2.1.3.15
  N(6)-carboxybiotinyl-L-lysyl-[protein] + acetyl-CoA = N(6)-biotinyl-L-lysyl-[protein] + malonyl-CoA [RHEA:54728]
  Cofactors: Zn(2+)
  Location: Cytoplasm
  Function: Component of the acetyl coenzyme A carboxylase (ACC) complex. Biotin carboxylase (BC) catalyzes the carboxylation of biotin on its carrier protein (BCCP) and then the CO(2) group is transferred by the transcarboxylase to acetyl-CoA to form malonyl-CoA.
  Evidence for the pathway: by sequence model
